SIRT1, tissue maintenance, and tumorigenesis
Sirtuins, Tissue Maintenance, and Tumorigenesis. Mary Mohrin, et al. Genes Cancer. 2013 Mar;4(3-4):76-81. PMC3764468, F1

SIRT1, tissue maintenance, and tumorigenesis. SIRT1 mediates the stress response in hematopoietic stem cells (HSCs) and promotes HSC survival and tissue homeostasis. This stress response pathway is hijacked by leukemic stem cells (LSCs) and promotes LSC survival and disease evolution.
